Candidate Homo sapiens genes, from OCR of the figure and alias matching: VEGFC, TGFB1, CALCRL, VEGFA, TIE1, ANGPT1, ANGPT2
Candidate Mus musculus genes, from OCR of the figure and alias matching: Vegfc, Tgfb1, Calcrl, Vegfa, Tie1, Angpt1, Angpt2

Caption: Ingenuity Pathway Analysis (IPA) shows the relationship between TC and α-CGRP/CALCRL axis and TGF-β1 signaling leading to increase liver angiogenesis by cAMP/ERK signaling-dependent pathways.
Paper: The Effects of Taurocholic Acid on Biliary Damage and Liver Fibrosis Are Mediated by Calcitonin-Gene-Related Peptide Signaling. Romina Mancinelli, et al. Cells. 2022 May;11(9):1591. PMC9104610, F6
Pathway figure: Effects of Taurocholic Acid on Biliary Damage and Liver Fibrosis Are Mediated by Calcitonin-Gene-Related Peptide Signaling
